A biochemical reaction

[Equation]
Feruloyl-diketide-CoA + p-Coumaroyl-CoA + H2O <=> Demethoxycurcumin + 2 CoA + CO2

[Compounds]
- H2O (C00001, H2O)
- CoA (C00010, C21H36N7O16P3S)
- CO2 (C00011, CO2)
- p-Coumaroyl-CoA (C00223, C30H42N7O18P3S)
- Feruloyl-diketide-CoA (C17741, C33H46N7O20P3S)
- Demethoxycurcumin (C17742, C20H18O5)

[Substrate-product pairs]
- CoA / p-Coumaroyl-CoA (RC00004)
- CoA / Feruloyl-diketide-CoA (RC00004)
- Feruloyl-diketide-CoA / Demethoxycurcumin (RC02998)

[Pathways]
- Stilbenoid, diarylheptanoid and gingerol biosynthesis (map00945)
- Biosynthesis of secondary metabolites (map01110)

The reaction described above: p-coumaroyl-CoA:feruloyl-diketide-CoA C-coumaroyltransferase (thioester-hydrolysing and decarboxylating)
KEGG reaction R08809

[Enzymes]
- demethoxycurcumin synthase (EC 2.3.1.219)

[Orthologs]
- curcumin/demethoxycurcumin synthase (CURS3, K17211)

[Comment]
- curcuminoid synthase (CURS)

[Cross-references]
- RHEA: 35122
